Kinase: Stk39 (serine/threonine kinase 39)
Species: Mus musculus
Database: PhosphoSitePlus kinase-substrate dataset
Notation: residue and position, then seven residues on each side, with modifiable residues in lower case

Substrates (3):
- Slc12a2 (solute carrier family 12, member 2): T205 TNtYYLRtFGHNtMD in AA_permease_N (in vivo and in vitro, human kinase); T210 LRtFGHNtMDAVPRI in AA_permease_N (in vitro, human kinase)
- Stk39 (serine/threonine kinase 39): T247 VRKtFVGtPCWMAPE in Pkinase (in vitro); T243 tRNKVRKtFVGtPCW in Pkinase (in vitro)
- Slc12a3 (solute carrier family 12, member 3): T58 MRtFGYNtIDVVPAY in AA_permease_N (in vivo)
